Target: HTR3A
Organism: Homo sapiens
Identifier: P46098
Protein name: 5-hydroxytryptamine receptor 3A

Regulation collected from pathway and interaction resources:
Signalling regulators without a cited paper, each acts on HTR3A: DDC [CellChatDB, CellPhoneDB]
Signalling regulators without a cited paper, each inhibits HTR3A: NPPA [Wang]
AR (Androgen receptor) regulates transcription of HTR3A [HTRIdb; PMID 20610535]
5202 acts on HTR3A [Guide2Pharma; PMID 10521471, 10825381, 16081679, 7565620, 8848005, 9463477, 9950429]
Binding partners, no direction known: CANX [HPRD, SPIKE; PMID 12359150, 16189514]; HTR3C [IntAct, Lit-BM-17; PMID 17392525]; HTR3D [IntAct, Lit-BM-17; PMID 17392525]; HTR3E [IntAct, Lit-BM-17; PMID 17392525]

Intercellular roles and location: cell surface, extracellular, intracellular, ion channel, plasma membrane, receptor, transmembrane, transporter